FMP41 (SGD:S000005112)
GO-CAM causal activity model. Organism: Saccharomyces cerevisiae S288C.

Annotated activities:
- FMP41 has no recorded biological process [no data found: GO_REF:0000015]
- FMP41 has no recorded molecular function [no data found: GO_REF:0000015]
Other statements:
- FMP41 (located in mitochondrion) [high throughput direct assay: PMID 14562095]